Pathway figure: Schematic representation of the proposed mechanisms by which TUDCA-treated CKD-MSCs protect against neural cell apoptosis induced by CKD-mediated ER stress
Paper: TUDCA-Treated Mesenchymal Stem Cells Protect against ER Stress in the Hippocampus of a Murine Chronic Kidney Disease Model. Jun Hee Lee, et al. Int J Mol Sci. 2019 Feb;20(3):613. PMC6386972, F5
Candidate Homo sapiens genes, from OCR of the figure and alias matching: HSPA5, ATF4, EIF2AK3, SOD3, SOD1, SOD2

Caption: Schematic representation of the proposed mechanisms by which TUDCA-treated CKD-MSCs protect against neural cell apoptosis induced by CKD-mediated ER stress. TUDCA-treated CKD-MSCs induce the expression and secretion of PrPC, leading to increased levels of PrPC in neural cells. Under the presence of uremic toxin, the upregulation of PrPC inhibits CKD-mediated ER stress in neural cells through the induction of catalase and SOD activities, resulting in increased survival of neural cells in subjects with CKD. Blue array means that increase expression or activation of protein. Red “T” arrow means that block expression or activation of protein. Black array means cell signal pathway. Green arrow means TUDCA-treated CKD-MSCs finally protection pathway.
